magnoflorine biosynthesis

Source: MetaCyc pathway diagram

Processes:
1. a reduced [NADPH-hemoprotein reductase] + (S)-reticuline + O2 => an oxidized [NADPH-hemoprotein reductase] + 2 H2O + (S)-corytuberine
   catalysed by: (S)-corytuberine synthase
2. (S)-corytuberine + SAM => SAH + H+ + (S)-magnoflorine
   catalysed by: coclaurine N-methyltransferase

Identifier: PWY-5876
